Reaction: UDP + G00180 = UDP-D-glucuronate + G00160
Not balanced or not checked.
Compounds:
- UDP (MNXM1102130; keggG:G10619)
- G00180 (MNXM9297; keggG:G00180)
- UDP-D-glucuronate (MNXM1104892; keggG:G10612)
- G00160 (MNXM9291; keggG:G00160)

The same reaction in each source database:
- KEGG: UDP-D-glucuronate + G00160 <=> UDP + G00180

Names: N-acetylgalactosaminyl-proteoglycan 3-beta-glucuronosyltransferase
EC numbers: 2.4.1.226 (N-acetylgalactosaminyl-proteoglycan 3-beta-glucuronosyltransferase)
Source identifiers: KEGG R05933
MetaNetX MNXR109955
